alpha-D-Fructofuranose-beta-D-fructofuranose 2',1:2,3'-dianhydride
KEGG compound C04420
Also called: Di-D-fructofuranose 1,2':2,3'-dianhydride; Difructose anhydride III

## Reactions
Inulobiose <=> alpha-D-Fructofuranose-beta-D-fructofuranose 2',1:2,3'-dianhydride + H2O (R12927, EC 4.2.1.178)
